Ortholog: erythromycin 3''-O-methyltransferase
KEGG ortholog K14369
Symbol: eryG
EC: 2.1.1.254

[Reactions catalysed]
- S-Adenosyl-L-methionine + Erythromycin C <=> S-Adenosyl-L-homocysteine + Erythromycin (R05520)
- S-Adenosyl-L-methionine + Erythromycin D <=> S-Adenosyl-L-homocysteine + Erythromycin B (R05532)

[Pathways]
- Biosynthesis of 12-, 14- and 16-membered macrolides (map00522)
- Metabolic pathways (map01100)
- Biosynthesis of secondary metabolites (map01110)

[Modules]
- Erythromycin biosynthesis, propanoyl-CoA + methylmalonyl-CoA => deoxyerythronolide B => erythromycin A/B (M00774)

[Functional classification]
- KEGG Orthology (KO) > Brite Hierarchies > Protein families: metabolism > Polyketide biosynthesis proteins
- Enzymes > 2. Transferases > 2.1  Transferring one-carbon groups > 2.1.1  Methyltransferases > 2.1.1.254  erythromycin 3''-O-methyltransferase
- Polyketide biosynthesis proteins > Polyketide tailoring proteins > Methylase

[References]
- Haydock SF et al. Cloning and sequence analysis of genes involved in erythromycin biosynthesis in Saccharopolyspora erythraea: sequence similarities between EryG and a family of S-adenosylmethionine-dependent methyltransferases. Mol Gen Genet 230:120-8 (1991) PMID:1840640
